UBE2T: innate immunity interactions
Curated in InnateDB. Organism: Homo sapiens.

- ZNF277 interacts with UBE2T (physical association). anti tag coimmunoprecipitation, epithelial cell, embryonic kidney cell line, PMID 26186194